Operon: bhsA
Organism: Escherichia coli K-12 MG1655
Source: RegulonDB 14.5
Location: 1169073-1169330, forward strand
Promoter sequences: the transcription start is the capital letter

Genes in order:
1. bhsA (b1112): DUF1471 domain-containing multiple stress resistance outer membrane protein BhsA

Transcription units:
- bhsA, from promoter bhsAp9 (sigma70), start -54 from bhsA, sequence attaatgattgttataaaaaatatcttgtatgtgatccagatcacatctatcatttagttAtcgatcgttaagtaattgct. Weak evidence.
- bhsA, from promoter bhsAp (sigma24), start -40 from bhsA, sequence taaaaaatatcttgtatgtgatccagatcacatctatcatttagttatcgatcgttaagtAattgcttgcgacgtcattca; repressed by CRP-cyclic-AMP, ComR. Weak evidence.
